MNXR158153: reaction in the MetaNetX namespace

Reaction: Hexadecanoic acid + 7 FAD + ATP + 8 CoA + 7 NAD(+) = 7 NADH + 8 acetyl-CoA + 7 FADH2 + diphosphate + AMP
Not balanced or not checked.

The same reaction in each source database:
- BiGG HEXDECACID: 8 Acetyl-CoA + AMP C10H12N5O7P + 7 Flavin adenine dinucleotide reduced + 7 Nicotinamide adenine dinucleotide - reduced + Diphosphate = ATP C10H12N5O13P3 + 8 Coenzyme A + 7 Flavin adenine dinucleotide oxidized + 7 Nicotinamide adenine dinucleotide + Hexadecanoic acid
